LOR: innate immunity interactions
Curated in InnateDB. Organism: Homo sapiens.

FLG physically associates with LOR (physical association). anti tag coimmunoprecipitation, keratinocyte, keratinocyte cell line, PMID 22277945
FLG physically associates with LOR (physical association). pull down, skin, PMID 22277945